Text mining of the figure suggests these Homo sapiens genes: KEAP1, NLRP1, BAX, BAK1, MMP9, MMP15, MMP16, MMP17, MMP19, MMP24, MMP28, MMP21, MMP1, MMP2, MMP3, MMP7, MMP8, MMP10, MMP11, MMP12, MMP13, MMP14, MMP23B, MMP20, MMP27, MMP25, CASP1, CASP2, CASP8, CASP9, CASP14, CASP12, CASP3, CASP4, CASP5, CASP6, CASP7, CASP10

Caption: The proposed schematic illustration of crizotinib- and sunitinib-induced liver injury, and tBHQ and NAC combined treatment protecting against crizotinib- and sunitinib-hepatotoxicity.
Paper: Crizotinib and Sunitinib Induce Hepatotoxicity and Mitochondrial Apoptosis in L02 Cells via ROS and Nrf2 Signaling Pathway. Lin Guo, et al. Front Pharmacol. 2021;12:620934. PMC7883288, F7
Pathway figure: Proposed schematic illustration of crizotinib- and sunitinib-induced liver injury, and tBHQ and NAC combined treatment protecting against crizotinib- and sunitinib-hepatotoxicity
